2,4-dimethylphenol:oxidized azurin oxidoreductase (methyl-hydroxylating)
KEGG reaction R11194

Equation:
2,4-Dimethylphenol + 4 Oxidized azurin + H2O <=> 4-Hydroxy-3-methylbenzaldehyde + 4 Reduced azurin + 4 H+

Compounds:
* H2O (C00001, H2O)
* H+ (C00080, H)
* Oxidized azurin (C05357)
* Reduced azurin (C05358)
* 2,4-Dimethylphenol (C14582, C8H10O)
* 4-Hydroxy-3-methylbenzaldehyde (C21166, C8H8O2)

Substrate-product pairs:
* 2,4-Dimethylphenol / 4-Hydroxy-3-methylbenzaldehyde (RC00769)

Pathways:
* Toluene degradation (map00623)
* Microbial metabolism in diverse environments (map01120)

Enzymes:
* 1.17.99.2 ethylbenzene hydroxylase (EC 1.17.9.1)

Orthologs:
* 4-cresol dehydrogenase (hydroxylating) flavoprotein subunit (pchF, K05797)
* 4-cresol dehydrogenase (hydroxylating) cytochrome subunit (pchC, K20200)
